L-streptose (cpd23131) in ModelSEED biochemistry

formula C6H10O5, charge 0, mass 162.0; SMILES C[C@@H]1O[C@H](O)[C@H](O)[C@@]1(O)C=O; InChIKey PSLNNVPHIJQGRF-OMMKOOBNSA-N

MetaCyc CPD-11895

Formed in:
- H2O [inside] + ATP [inside] + L-streptose [outside] => ADP [inside] + Phosphate [inside] + H+ [inside] + L-streptose [inside] (rxn18381, EC 3.6.3.17)